MNXR167333: reaction in the MetaNetX namespace

Reaction: (5Z,8Z,11Z,14Z)-eicosatetraenoyl-CoA (MNXM1104493) + a 1-acyl-sn-glycero-3-phosphoethanolamine (MNXM1107784) = 1-acyl-2-(5Z,8Z,11Z,14Z)-eicosatetraenoyl-sn-glycero-3-phosphoethanolamine (MNXM146778) + CoA (MNXM727276)
Not balanced or not checked.

The same reaction in each source database:
- Rhea 37575: a 1-acyl-sn-glycero-3-phosphoethanolamine + (5Z,8Z,11Z,14Z)-eicosatetraenoyl-CoA = 1-acyl-2-(5Z,8Z,11Z,14Z)-eicosatetraenoyl-sn-glycero-3-phosphoethanolamine + CoA
